cis-Zeatin riboside
KEGG compound C16449

[Properties]
* Formula: C15H21N5O5
* Exact mass: 351.1543
* Mol weight: 351.36

[Reactions]
* cis-Zeatin riboside monophosphate + H2O <=> cis-Zeatin riboside + Orthophosphate (R08079)
* cis-Zeatin riboside + H2O <=> cis-Zeatin + D-Ribose (R08080)

[Pathways]
* Zeatin biosynthesis (map00908)
* Biosynthesis of secondary metabolites (map01110)

[Cross-references]
* PubChem: 47205745
* ChEBI: 20833
* NIKKAJI: J486.816A
